MNXR155393: reaction in the MetaNetX namespace

Reaction: CDP + D-tagatofuranose 1,6-bisphosphate + H(+) = CTP + alpha-D-tagatopyranose 1-phosphate
Mass and charge balanced.

The same reaction in each source database:
- BiGG CT6PT: CDP C9H12N3O11P2 + H+ + D-Tagatose 1,6-biphosphate = CTP C9H12N3O14P3 + D-Tagatose 6-phosphate
